Organism: Pseudomonas aeruginosa PAO1
Location: Cytoplasmic
Specific function: catalytic activity

Protein: probable hydrolase (PA0829)